Pathway figure: Simplified representation of the structured reaction pathway of glycolysis (Maria, ), and of the TRP synthesis (in the yellow area) (Maria et al., ) in E
Paper: In silico Determination of Some Conditions Leading to Glycolytic Oscillations and Their Interference With Some Other Processes in E. coli Cells. Gheorghe Maria. Front Chem. 2020;8:526679. PMC7655968, F2
Automatic matches of the figure's words to Homo sapiens gene names (unchecked): PTS, CIT, MAL

Caption: Simplified representation of the structured reaction pathway of glycolysis (Maria, ), and of the TRP synthesis (in the yellow area) (Maria et al., ) in E. coli used by Maria et al. (,,) to derive the process kinetic model and the operating conditions of the fed-batch bioreactor that maximize the TRP synthesis. Connection of the TRP synthesis to glycolysis is realized through the PEP node (Maria et al., ; Mihalachi and Maria, ). The modular model structure also includes the adenosine co-metabolites ATP, ADP, and AMP synthesis as part of the ATP recovery system (the pink rectangle). Notations: Species in parenthesis are not explicitly included in the glycolysis model. Italic letters denote the enzymes. Squares include notations of enzymatic reactions V1–V5 included in the glycolysis model. Adapted from Maria (; ) courtesy of CABEQ Jl. GLC(ex), glucose in the cell environment; G6P, glucose-6-phosphate; F6P, fructose-6-phosphate; HK-ASE, hexokinase; PFK-ASE, phosphofructokinase; ATP-ASE, ATP monophosphatase; ADP, adenosine diphosphate; ATP, adenosine triphosphate; AMP, adenosine monophosphate; AK-ASE, adenylate kinase; Pi, phosphoric acid; FDP, fructose-1,6-biphosphate; G3P,GAP, glyceraldehyde-3-phosphate; 13DPG=PGP, 1,3-diphosphoglycerate; 3PG, 3-phosphoglycerate; 2PG, 2-phosphoglycerate; PEP, phosphoenolpyruvate; PYR, pyruvate; SUCC, succinate; NAD(P)H, nicotinamide adenine dinucleotide (phosphate) reduced; CIT, citrate; ACCOA, acetyl-coenzyme A; LAC, lactate; ETOH, ethanol; AC, acetate.
